F7 (MGI:MGI:109325)
GO-CAM causal activity model. Organism: Mus musculus.

Annotated activities:
- F7 acts causally upstream of or within blood coagulation [mutant phenotype: PMID 9384381]